Organism: Homo sapiens
Source: DIANA-TarBase

Experimentally supported targets (39):
- NCOR2 (nuclear receptor corepressor 2)
- DYNLT3 (dynein light chain Tctex-type 3)
- PLOD2 (procollagen-lysine,2-oxoglutarate 5-dioxygenase 2)
- GCN1 (GCN1 activator of EIF2AK4)
- HECTD4 (HECT domain E3 ubiquitin protein ligase 4)
- LUZP1 (leucine zipper protein 1)
- SYT13 (synaptotagmin 13)
- TTPAL (alpha tocopherol transfer protein like)
- PTGS2 (prostaglandin-endoperoxide synthase 2)
- MYRIP (myosin VIIA and Rab interacting protein)
- DENND11 (DENN domain containing 11)
- DHCR7 (7-dehydrocholesterol reductase)
- SPPL2C (signal peptide peptidase like 2C)
- POLG2 (DNA polymerase gamma 2, accessory subunit)
- CCNI (cyclin I)
- PPP1R9A (protein phosphatase 1 regulatory subunit 9A)
- PALM2AKAP2 (PALM2 and AKAP2 fusion)
- HOMER2 (homer scaffold protein 2)
- IGF1R (insulin like growth factor 1 receptor)
- BRSK2 (BR serine/threonine kinase 2)
- CTNNB1 (catenin beta 1)
- DEPP1 (DEPP autophagy regulator 1)
- TBC1D9B (TBC1 domain family member 9B)
- ATP6V1E1 (ATPase H+ transporting V1 subunit E1)
- AKAP13 (A-kinase anchoring protein 13)
- SLMAP (sarcolemma associated protein)
- ERICH1 (glutamate rich 1)
- ADIPOR2 (adiponectin receptor 2)
- GREM1 (gremlin 1, DAN family BMP antagonist)
- NAV2 (neuron navigator 2)
- SERPINB6 (serpin family B member 6)
- VAMP3 (vesicle associated membrane protein 3)
- WAPL (WAPL cohesin release factor)
- AP3B1 (adaptor related protein complex 3 subunit beta 1)
- PTPN1 (protein tyrosine phosphatase non-receptor type 1)
- GALNT10 (polypeptide N-acetylgalactosaminyltransferase 10)
- PURA (purine rich element binding protein A)
- TP53BP1 (tumor protein p53 binding protein 1)
- SSH1 (slingshot protein phosphatase 1)

microRNA: hsa-miR-4708-3p
